Pathway: protoheme biosynthesis
Organism: Chromobacterium violaceum (strain ATCC 12472 / DSM 30191 / JCM 1249 / CCUG 213 / NBRC 12614 / NCIMB 9131 / NCTC 9757 / MK)

Class: Porphyrin-containing compound metabolism

Sub-pathway: protoheme from protoporphyrin-IX
Step 1 of 1: Ferrochelatase, gene hemH (CV_2480), UniProt Q7NV65, EC 4.98.1.1
  heme b + 2 H(+) = protoporphyrin IX + Fe(2+) [RHEA:22584]
  Location: Cytoplasm
  Function: Catalyzes the ferrous insertion into protoporphyrin IX.
  Evidence for the pathway: by sequence model
